LOXL2 (Homo sapiens): relations recorded in Comparative Toxicogenomics Database
Gene-to-gene relations here were derived automatically, often by joining two papers through a shared chemical. They need not mean that one gene acts on the other.

LOXL2 has its expression controlled by TGFB1 [PMID 32613381].
LOXL2 is affected by (+)-catechin [PMID 24763279]; 2,3,7,8-tetrachlorodibenzodioxine [PMID 20106945, 21632981, 21998131, 27562557]; 5-aza-2'-deoxycytidine [PMID 19330836]; Bisphenol B [PMID 34186270]; D-penicillamine [PMID 16023247]; Delta(9)-tetrahydrocannabinol [PMID 29691375]; L-ascorbic acid [PMID 19197388]; N(alpha)-methyl-L-tryptophan [PMID 31054353]; Tungsten carbide [PMID 20105288]; acrylamide [PMID 32763439]; aflatoxin B1 [PMID 30157460]; all-trans-retinoic acid [PMID 23724009]; aristolochic acid A [PMID 33212167]; benzo[a]pyrene [PMID 19770486, 27901495, 30157460, 32234424]; benzo[e]pyrene [PMID 30157460]; bexarotene [PMID 17178900]; bis(2-ethylhexyl) phthalate [PMID 31163220]; bisphenol F [PMID 34186270]; cadmium atom [PMID 29741670]; cisplatin [PMID 22023808, 27392435]; cobalt atom [PMID 20105288]; cobalt dichloride [PMID 19376846, 20105288, 24386269]; copper(II) sulfate [PMID 19549813]; dexamethasone [PMID 25047013, 34464682]; diazinon [PMID 22964155].
LOXL2 is affected by disodium selenite [PMID 18175754]; doxorubicin [PMID 22908232]; ethanol [PMID 15963989]; graphene oxide [PMID 33219560, 33219578]; isotretinoin [PMID 20436886]; ivermectin [PMID 32959892]; methapyrilene [PMID 30157460]; methotrexate [PMID 24449571]; ozone [PMID 35835166]; paracetamol [PMID 17562736, 25458485]; phenobarbital [PMID 19084549]; progesterone [PMID 18070364]; silicon dioxide [PMID 25895662]; sodium arsenite [PMID 28589171]; sunitinib [PMID 31533062]; tert-butyl hydroperoxide [PMID 15963989]; testosterone enanthate [PMID 17440010]; titanium dioxide [PMID 34973136]; trichostatin A [PMID 19330836]; valproic acid [PMID 23179753, 24935251, 25979313, 28001369].